Candidate Homo sapiens genes, from OCR of the figure and alias matching: PRKD1, PDPK1, LYN, NUAK1, AKT1, CSK, MTOR, ATR, ATM, PLK1, ULK1, NEK2, AURKA, CDK4

Caption: Schematic diagram of protein-protein interactions and downstream processes of a subset of kinases with differentially regulated probe labeling at 24 hours after BEZ-235 treatment. Proteins included had at least one peptide significantly increasing or decreasing (with an average fold-change > 1.6 or < −1.6 and p-values < 0.05 using student’s two tailed t-tests. Known BEZ-235 targets (ATM, MTOR, PI3K) are indicated with the red inhibition arrow. Proteins with red fill colors are increasing while those with blue fill colors are decreasing, and grey proteins are not detected in the dataset, but are included as known mediators of downstream signaling. The colored dots on the right of each protein indicate quantification results specific to each method, as indicated in the legend.
Paper: Comparison of Quantitative Mass Spectrometry Platforms for Monitoring Kinase ATP Probe Uptake in Lung Cancer. Melissa A. Hoffman, et al. J Proteome Res. 2018 Jan 5;17(1):63-75. PMC6021760, F5
Pathway figure: Comparison of Quantitative Mass Spectrometry Platforms for Monitoring Kinase ATP Probe Uptake in Lung Cancer
